SLC26A2 (Homo sapiens): relations recorded in Comparative Toxicogenomics Database
Pathway Commons computed the links between genes from records about chemicals. Many just mean that two genes share a chemical or a treatment in the cited papers.

SLC26A2 has its expression controlled by ESR1 [PMID 18310284]; ESR2 [PMID 18310284]; PPARA [PMID 19710929]; TGFB1 [PMID 30165855].
SLC26A2 is affected by (-)-epigallocatechin 3-gallate [PMID 22079256]; 17beta-estradiol [PMID 16514628, 17404688, 19619570, 21185374, 22574217, 30165855 and 1 more]; 17beta-hydroxy-5alpha-androstan-3-one [PMID 29581250]; 2,2',4,4'-Tetrabromodiphenyl ether [PMID 31675489]; 2,3,7,8-tetrachlorodibenzodioxine [PMID 19619570, 32109520, 33387578]; 2,4,6-tribromophenol [PMID 31675489]; 2,4-dibromophenyl 2,4,6-tribromophenyl ether [PMID 31675489]; 3,3',5,5'-tetrabromobisphenol A [PMID 31675489]; CGP 52608 [PMID 28238834]; FR900359 [PMID 37730182]; N(alpha)-methyl-L-tryptophan [PMID 31054353]; Resveratrol [PMID 19167446]; afimoxifene [PMID 16514628, 21233418]; aflatoxin B1 [PMID 20106945, 32234424]; aflatoxin M1 [PMID 30928695]; all-trans-retinoic acid [PMID 15498508, 33167477]; aristolochic acid A [PMID 33212167]; atrazine [PMID 22378314]; benzo[a]pyrene [PMID 27901495, 32234424]; benzo[a]pyrene diol epoxide I [PMID 20018196]; cadmium atom [PMID 24376830, 35301059]; caffeine [PMID 35688186]; cisplatin [PMID 27392435, 27594783]; cobalt dichloride [PMID 19320972]; copper(II) sulfate [PMID 19549813].
SLC26A2 is affected by coumarin [PMID 35688186]; coumestrol [PMID 18310284, 19167446]; cyclosporin A [PMID 20106945, 25562108]; dimethylarsinous acid [PMID 23487506]; estrogen [PMID 21233418]; fulvestrant [PMID 16514628]; menadione [PMID 20044591]; methylarsonous acid [PMID 23487506]; nickel dichloride [PMID 17312168]; paracetamol [PMID 29067470, 33387578]; pirinixic acid [PMID 19710929]; potassium chromate [PMID 22079256]; progesterone [PMID 17404688]; quercetin [PMID 21632981]; raloxifene hydrochloride [PMID 16514628]; rifampicin [PMID 27199754]; sulforaphane [PMID 31838189]; tamibarotene [PMID 15498508]; trichostatin A [PMID 24935251]; urethane [PMID 28818685]; valproic acid [PMID 24935251, 25979313]; zidovudine [PMID 24292225].
SLC26A2 is in a complex with RORA.